Curated chemical-gene interactions, Comparative Toxicogenomics Database
Organism: Mus musculus

The compound results in decreased phosphorylation of protein:
- Ppp1r1b (PMID 11880652)

The compound results in increased phosphorylation of protein:
- Ppp1r1b (PMID 11880652)

Compound: 2-(1-(4-piperonyl)piperazinyl)benzothiazole (MeSH C087141)
